A compound

[Properties]
  Formula: C17H20O
  Exact mass: 240.1514
  Mol weight: 240.34

[Classification]
  Lipids > FA  Fatty acyls > FA12 Oxygenated hydrocarbons

This compound is Dehydrofalcarinone.
KEGG compound C08445

[Cross-references]
  CAS: 4117-05-9
  PubChem: 10638
  ChEBI: 4364
  LIPIDMAPS: LMFA12000337
  KNApSAcK: C00001279
  J-GLOBAL: J2.766.036C
